Organism: Mus musculus

Receptors in cell-cell communication lists:
1. Itgav (Integrin alpha-V): listed by Cain 2020, CellTalkDB, ConnectomeDB2025, NicheNet v1, OmniPath ligrecextra, Skelly 2018, Yuzwa 2016; inferred from the human pair; predicted; PMID 11877390, 17145710
2. Itgb3 (Integrin beta-3): listed by Cain 2020, CellTalkDB, ConnectomeDB2025, NicheNet v1, OmniPath ligrecextra, Skelly 2018, Yuzwa 2016; inferred from the human pair; predicted; PMID 11877390
3. Itga5 (Integrin alpha-5): listed by Cain 2020, CellTalkDB, LIANA mouse consensus, OmniPath ligrecextra, Skelly 2018, Yuzwa 2016; PMID 11877390
4. Itgav+Itgb3: listed by CellChatDB v2, LIANA mouse consensus; ANGPTL signalling; secreted signaling; PMID 11877390
5. B1AWS8: listed by OmniPath ligrecextra

Ligand: Angptl3
Protein name: Angiopoietin-related protein 3